Reaction: D-Glucose + 1,4-Benzoquinone <-> 2-Dehydro-D-glucose + Hydroquinone (SABIO-RK)

Trametes ochracea: pyranose oxidase (EC 1.1.3.10), p2o (Q7ZA32). Source: Purification and characterization of pyranose oxidase from the white rot fungus Trametes multicolor (PMID 11472941).
  D-Glucose + 1,4-Benzoquinone => 2-Dehydro-D-glucose + Hydroquinone; tissue mycelium; rate law Michaelis-Menten; recombinant; pH 6.5, 30 °C; Vmax 0.0008 mol s^-1 g^-1, concentration(D-Glucose) 0.1 M, kcat/Km(1,4-Benzoquinone) 6.9e+05 M^-1 s^-1, kcat 210 s^-1, Km(1,4-Benzoquinone) 0.00031 M
  D-Glucose + 1,4-Benzoquinone => 2-Dehydro-D-glucose + Hydroquinone; tissue mycelium; rate law Michaelis-Menten; recombinant; pH 4.5, 30 °C; kcat 270 s^-1, Km(1,4-Benzoquinone) 0.0003 M, Vmax 0.001 mol s^-1 g^-1, concentration(D-Glucose) 0.1 M, kcat/Km(1,4-Benzoquinone) 9e+05 M^-1 s^-1